Regulon: SCO2140 regulon
Species: Streptomyces coelicolor A3(2)
Database: Abasy Atlas

Activated targets (3):
- SCO3217, transcriptional regulator: weak evidence
- actII-4 (SCO5085), actinorhodin cluster activator protein: weak evidence
- ramS (SCO6682), hypothetical protein: weak evidence
